# rpmE regulon

Organism: Bacillus subtilis subsp. subtilis str. 168
Source: Abasy Atlas

Repressed targets (1):
- rpmE (BSU37070), 50S ribosomal protein L31: weak evidence

Regulator gene: BSU37070, ribosomal protein L31
